# Biotin amide
KEGG compound C01893

Properties:
* Formula: C10H17N3O2S
* Exact mass: 243.1041
* Mol weight: 243.33

Cross-references:
* CAS: 6929-42-6
* PubChem: 5006
* ChEBI: 16615
* NIKKAJI: J2.734.777K
